Pathway figure: Metabolic rewiring in mutant Kras lung cancer
Paper: Metabolic rewiring in mutant Kras lung cancer. Emma M. Kerr, et al. FEBS J. 2018 Jan;285(1):28-41. PMC6005344, F1

Caption: Representation of glucose-derived carbon flux in human NSCLC following 13C-glucose infusion [, , ]. Metabolites referred to in the main text (*), as well as others discussed in the references are indicated. Enhanced glucose metabolism (orange) and alternative pathway fuels (purple) are shown. PDH, pyruvate dehydrogenase; PC, pyruvate carboxylase.
